Relations of Homo sapiens N-benzoylglycinate in Recon X, through Pathway Commons
The pairs below are inferred automatically from reactions and complexes. Any citations are for those, not for the pair itself.

N-benzoylglycinate is used to produce S-adenosyl-L-homocysteine [PMID 4436409].
N-benzoylglycinate reacts with S-adenosyl-L-methionine [PMID 4436409].